Chst2 (MGI:MGI:1891160)
Organism: Mus musculus
Type: Gene Ontology causal activity model

Annotated activities:
- Chst2 acts causally upstream of or within sulfur compound metabolic process [PMID 9712885]
- Chst2 has sulfotransferase activity [PMID 9712885]